Pathway figure: Breast Cancer Stem Cells: Multiple Capacities in Tumor Metastasis
Paper: Breast Cancer Stem Cells: Multiple Capacities in Tumor Metastasis. Shao-Qing Geng, et al. Cancer Lett. ;349(1):1-7. PMC4177877, F1
Possible Homo sapiens genes, matched automatically to the figure's text: GSK3B, SMO, CTNNB1
Possible Mus musculus genes, matched automatically to the figure's text: Notch1, Gsk3b, Smo, Ctnnb1

Caption: Transcriptional factors including TCF/ LEF, CBF-1 and GLI following the activation of Wnt, Notch1 and Hh respectively, work cooperatively to organize the self-renewal and cell proliferation of CSCs; Wnt activation inhibits GSK3β causing the activation of β-catenin to control the Wnt pathway, which together with CBF-1 and GLI helps maintain the CSC phenotype.
